Protein: DDX3X (DEAD-box helicase 3 X-linked)
Species: Homo sapiens
Database: PhosphoSitePlus regulatory sites
Protein type: Cell cycle regulation; EC 3.6.4.13; Helicase; RNA-binding; Spliceosome; Translation initiation
UniProt: O00571

Modified sites with a known effect (5):
- K55 ubiquitylation: ATKGFYDkDSSGWSS | process: transcription, induced | note: RIG-I-mediated IFNB1 gene induction;  in?uenza A virus non-structural protein 1 (NS1) disrupts the TRIM25-DDX3X interaction | PMID 34445801
- S102 phosphorylation: RFDDRGRsDYDGIGS | function: molecular association, regulation; phosphorylation | protein binding: IRF3 (induced) | note: 102A (mutant) increased autophosphorylation of IRF3 | PMID 23478265
- K118 acetylation: GDRSGFGkFERGGNS | process: transcription, induced | note: malonylation on lysine 66, 130 and 62  inhibits transcription | PMID 34158847
- T204 phosphorylation: LTRYTRPtPVQKHAI | domain DEAD | function: enzymatic activity, inhibited | process: translation, altered; cell growth, altered | PMID 16280325; 17379183
- T323 phosphorylation: GCHLLVAtPGRLVDM | domain DEAD | function: enzymatic activity, inhibited | process: translation, altered; cell growth, altered | PMID 16280325; 17379183
